Pathway: IMP biosynthesis via salvage pathway
Organism: Oryza sativa subsp. japonica (Rice)

Class: Purine metabolism

Sub-pathway: IMP from AMP
Step 1 of 1: Probable AMP deaminase, gene AMPD (Os07g0693500), UniProt Q84NP7, EC 3.5.4.6
  AMP + H2O + H(+) = IMP + NH4(+) [RHEA:14777]
  Cofactors: Zn(2+)
  Location: Membrane; Single-pass membrane protein
